Compound: 5-Bromoindole
KEGG compound C23195
Also called: 5-Bromo-1H-indole

Properties:
  Formula: C8H6BrN
  Exact mass: 194.9684
  Mol weight: 196.04

Pathways:
  Biosynthesis of various other secondary metabolites (map00997)
  Metabolic pathways (map01100)
  Biosynthesis of secondary metabolites (map01110)

Modules:
  Aetokthonotoxin biosynthesis, tryptophan => aetokthonotoxin (M01073)

Cross-references:
  CAS: 10075-50-0
  PubChem: 530846642
